Relations of Homo sapiens MIR548BA in Comparative Toxicogenomics Database, through Pathway Commons

MIR548BA is affected by (-)-citrinin [PMID 30428381]; ochratoxin A [PMID 30428381].